Ortholog: two-component system, CitB family, sensor histidine kinase CitS
KEGG ortholog K11637
Symbol: citS
EC: 2.7.13.3

Pathways:
* Two-component system (map02020)

Functional classification:
* KEGG Orthology (KO) > Brite Hierarchies > Protein families: metabolism > Protein kinases
* KEGG Orthology (KO) > Brite Hierarchies > Protein families: signaling and cellular processes > Two-component system
* Enzymes > 2. Transferases > 2.7  Transferring phosphorus-containing groups > 2.7.13  Protein-histidine kinases > 2.7.13.3  histidine kinase
* Protein kinases > Histidine kinases > CitB family [OT]
* Two-component system > CitB family > CitS-CitT (magnesium-citrate transport)

Genes in model organisms:
* Bacillus subtilis subsp. subtilis 168: citS

Cross-references:
* COG: COG3290
* GO: 0000155

References:
* Yamamoto H et al. The CitST two-component system regulates the expression of the Mg-citrate transporter in Bacillus subtilis. Mol Microbiol 37:898-912 (2000) PMID:10972810 [Bacillus]
